Organism: Dictyostelium discoideum (Social amoeba)

Member: Isobutyryl-CoA dehydrogenase, mitochondrial, gene acad8, UniProt Q54IM8, EC 1.3.8.-
  2-methylpropanoyl-CoA + oxidized [electron-transfer flavoprotein] + H(+) => 2-methylpropenoyl-CoA + reduced [electron-transfer flavoprotein] [RHEA:44180]
  (2S)-2-methylbutanoyl-CoA + oxidized [electron-transfer flavoprotein] + H(+) => (2E)-2-methylbut-2-enoyl-CoA + reduced [electron-transfer flavoprotein] [RHEA:48256]
  propanoyl-CoA + oxidized [electron-transfer flavoprotein] + H(+) => acryloyl-CoA + reduced [electron-transfer flavoprotein] [RHEA:31287]
  Cofactors: FAD
  Location: Mitochondrion
  Evidence for the pathway: by similarity
Member: Probable 3-hydroxyisobutyrate dehydrogenase, mitochondrial, gene hibA, UniProt Q54CX6, EC 1.1.1.31
  3-hydroxy-2-methylpropanoate + NAD(+) = 2-methyl-3-oxopropanoate + NADH + H(+) [RHEA:17681]
  Location: Mitochondrion
Member: 3-hydroxyisobutyryl-CoA hydrolase, mitochondrial, gene hibch, UniProt Q55GS6, EC 3.1.2.4
  3-hydroxy-2-methylpropanoyl-CoA + H2O = 3-hydroxy-2-methylpropanoate + CoA + H(+) [RHEA:20888]
  Location: Mitochondrion
  Function: Hydrolyzes 3-hydroxyisobutyryl-CoA (HIBYL-CoA), a saline catabolite.

Pathway: L-valine degradation (amino-acid degradation) in Dictyostelium discoideum (Social amoeba).
